Lapyrium chloride (USAN)
KEGG drug D04669
Also called: Lapirium chloride (INN)

Properties
Formula: C21H35N2O3. Cl
Exact mass: 398.2336
Mol weight: 398.97

Efficacy
Pharmaceutic aid (surfactant)

Cross-references
CAS: 6272-74-8
PubChem: 47206508
LigandBox: D04669
NIKKAJI: J220.337E
